dendr t cells

Organism: Plasmodium falciparum 3D7
Source: Malaria Parasite Metabolic Pathways (MPMP)

Roles in the map and the genes that fill them:
- PF3D7_0621000
